1-o-[(5 (cpd35661) in ModelSEED biochemistry

formula C32H50O13, charge 0, mass 642.739; SMILES C=C1C[C@@]23CC[C@H]4[C@@](C)(CCC[C@@]4(C)C(=O)O[C@@H]4O[C@H](CO)[C@@H](O)[C@H](O)[C@H]4O)[C@@H]2CC[C@]1(O[C@@H]1O[C@H](CO)[C@@H](O)[C@H](O)[C@H]1O)C3; InChIKey YWPVROCHNBYFTP-OSHKXICASA-N

Synonyms: 1-O-[13alpha-(beta-D-glucopyranosyloxy)-18-oxo-5beta,8alpha,9beta,10alpha-kaur-16-en-18-yl]-beta-D-glucopyranose; A)-13-(; A,10; A,13; A,9; A-d-glucopyranose; A-d-glucopyranosyloxy)-18-oxokaur-16-en-18-yl]-; rubusoside

MetaCyc CPD-14505; ChEBI 145021

Formed in:
- UDP-glucose + 19-O-beta-D-glucopyranosyl steviol <=> UDP + 1-o-[(5 (rxn43558)
- UDP-glucose + 19-O-beta-glucopyranosyl-steviol <=> UDP + H+ + 1-o-[(5 (rxn47883)
Consumed in:
- UDP-glucose + 1-o-[(5 <=> UDP + H+ + 13-[(2-O-.beta.-D-Glucopyranosyl-.alpha.-D-glucopyranosyl)oxy]kaur-16-en-18-oic acid .beta.-D-glucopyranosyl ester (rxn48409)
- UDP-glucose + 1-o-[(5 <=> UDP + H+ + Stevioside (rxn55119)